Compound: 3'-Methoxyflavone
KEGG compound C20872

## Properties
- Formula: C16H12O3
- Exact mass: 252.0786
- Mol weight: 252.26

## Reactions
- S-Adenosyl-L-methionine + 3'-Hydroxyflavone <=> S-Adenosyl-L-homocysteine + 3'-Methoxyflavone (R10824, EC 2.1.1.42)

## Comment
- Generic compound in reaction hierarchy

## Cross-references
- PubChem: 254741338
- ChEBI: 63327
